A KEGG ortholog group

[Reactions catalysed]
(R)-Methylmalonyl-CoA <=> Succinyl-CoA (R00833)

[Pathways]
Valine, leucine and isoleucine degradation (map00280)
Glyoxylate and dicarboxylate metabolism (map00630)
Propanoate metabolism (map00640)
Carbon fixation pathways in prokaryotes (map00720)
Metabolic pathways (map01100)
Microbial metabolism in diverse environments (map01120)
Carbon metabolism (map01200)
Cobalamin transport and metabolism (map04980)

[Modules]
Ethylmalonyl pathway (M00373)
3-Hydroxypropionate bi-cycle (M00376)
Propanoyl-CoA metabolism, propanoyl-CoA => succinyl-CoA (M00741)

[Diseases]
Methylmalonic aciduria (H00174)
Secondary hyperammonemia (H01400)

[Functional classification]
Enzymes > 5. Isomerases > 5.4  Intramolecular transferases > 5.4.99  Transferring other groups > 5.4.99.2  this ortholog

This ortholog is methylmalonyl-CoA mutase.
KEGG ortholog K01847
Symbol: MUT
EC: 5.4.99.2

[Genes in model organisms]
Homo sapiens (human): MMUT
Mus musculus (house mouse): Mmut
Caenorhabditis elegans (nematode): mmcm-1
Escherichia coli K-12 MG1655: scpA
Rattus norvegicus (rat): Mmut
Danio rerio (zebrafish): mmut
Mycobacterium tuberculosis H37Rv: mutA, mutB

[Cross-references]
GO: 0004494

[References]
Wilkemeyer MF et al. Primary structure and activity of mouse methylmalonyl-CoA mutase. Biochem J 271:449-55 (1990) PMID:1978672
